POP5: pathway-derived functional interactions
Reactome functional interaction network. Organism: Homo sapiens.

- POP5 is functionally linked, without direction, to [same complex] POP1, POP4, POP7, RPP14, RPP21, RPP25, RPP30, RPP38, RPP40.